Type: protein
Organism: Homo sapiens

Targets:
1. [this protein] up-regulates the activity of AURKB by binding. PMID 19995937
2. [this protein] up-regulates the activity of Cullin 3-RBX1-Skp1 (complex) by binding. PMID 27641145
3. [this protein] up-regulates the activity of EB1/MLL by binding. PMID 27641145

Regulator: KLHL21
Identifier: Q9UJP4
Protein name: Kelch-like protein 21